EC 3.4.22.B77: Sulfolobus solfataricus peptidase (BRENDA)
Reaction: Hydrolysis of proteins. Preferentially cleaves -Glu-/- bonds. The enzyme is capable of cleaving Tyr-/- and Phe-/- bonds (chymotrypsin-like activity), Lys-/- and Arg-/- bonds (trypsin-like activity). Asp-/- and Asn-/- bonds are cleaved to a much lower extent. The protease degrades relatively large proteins (50 and 200 kDa) to yield small (below 500 Da) peptides.
Class: Hydrolases > Acting on peptide bonds (peptidases) > Cysteine endopeptidases
Synonyms: peptidase C61.001

Protein in Saccharolobus solfataricus: studied in [Guagliardi 2002]
Substrates and products in Saccharolobus solfataricus: Bacillus stearothermophilus alcohol dehydrogenase + H2O -> ? [Guagliardi 2002]; L-Glu-7-amido-4-methylcoumarin + H2O -> L-Glu + 7-amino-4-methylcoumarin [Guagliardi 2002]; N-acetyl-Asp-Glu-Val-Asp-7-amido-4-methylcoumarin + H2O -> N-acetyl-Asp-Glu-Val-Asp + 7-amino-4-methylcoumarin + H2O (14% of the hydrolysis rate compared to L-Glu-7-amido-4-methylcoumarin) [Guagliardi 2002]; N-benzyloxycarbonyl-Ala-Ala-Asn-7-amido-4-methylcoumarin + H2O -> N-benzyloxycarbonyl-Ala-Ala-Asn + 7-amino-4-methylcoumarin (7.1% of the hydrolysis rate compared to L-Glu-7-amido-4-methylcoumarin) [Guagliardi 2002]; N-benzyloxycarbonyl-Gly-Gly-Arg-7-amido-4-methylcoumarin + H2O -> N-benzyloxycarbonyl-Gly-Gly-Arg + 7-amino-4-methylcoumarin (9.5% of the hydrolysis rate compared to L-Glu-7-amido-4-methylcoumarin) [Guagliardi 2002]; N-succinyl-Ala-Ala-Phe-7-amido-4-methylcoumarin + H2O -> N-succinyl-Ala-Ala-Phe + 7-amino-4-methylcoumarin (12% of the hydrolysis rate compared to L-Glu-7-amido-4-methylcoumarin) [Guagliardi 2002]; N-succinyl-Ala-Glu-7-amido-4-methylcoumarin + H2O -> N-succinyl-Ala-Glu + 7-amino-4-methylcoumarin (81% of the hydrolysis rate compared to L-Glu-7-amido-4-methylcoumarin) [Guagliardi 2002]; N-succinyl-Ala-Phe-Lys-7-amido-4-methylcoumarin + H2O -> N-succinyl-Ala-Phe-Lys + 7-amino-4-methylcoumarin (11% of the hydrolysis rate compared to L-Glu-7-amido-4-methylcoumarin) [Guagliardi 2002]; N-succinyl-Leu-Leu-Val-Tyr-7-amido-4-methylcoumarin + H2O -> N-succinyl-Leu-Leu-Val-Tyr + 7-amino-4-methylcoumarin (12% of the hydrolysis rate compared to L-Glu-7-amido-4-methylcoumarin) [Guagliardi 2002]
Inhibitors (-) in Saccharolobus solfataricus: DTNB (5 mM, 49% inhibition) [Guagliardi 2002]; no inhibition by 5 mM EDTA, 0.01 mM pepstatin A or 0.1 mM E-64 [Guagliardi 2002]; N-ethylmaleimide (5 mM, 95% inhibition) [Guagliardi 2002]; PMSF (3 mM, 16% inhibition) [Guagliardi 2002]
Localisation in Saccharolobus solfataricus: intracellular [Guagliardi 2002]
Subunits in Saccharolobus solfataricus: monomer (1 * 10000, SDS-PAGE) [Guagliardi 2002]; monomer (1 * 11072, calculated from sequence) [Guagliardi 2002]
Molecular weight in Saccharolobus solfataricus: 10000 Da (gel filtration) [Guagliardi 2002]; 11072 Da (1 * 11072, calculated from sequence) [Guagliardi 2002]
pH optimum in Saccharolobus solfataricus: 7.5 [Guagliardi 2002]
pH range in Saccharolobus solfataricus: 7-8.5 (pH 7.0: about 80% of maximal activity, pH 8.5: about 40% of maximal activity) [Guagliardi 2002]
Temperature optimum in Saccharolobus solfataricus: 70 °C [Guagliardi 2002]
Temperature range in Saccharolobus solfataricus: 60-80 °C (60°C: about 75% of maximal activity, 80°C: about 50% of maximal activity) [Guagliardi 2002]
pI in Saccharolobus solfataricus: 10.5 (calculated from sequence) [Guagliardi 2002]
Thermal stability in Saccharolobus solfataricus: 70 °C (90 min, prior heating of the protease solution stimulats the hydrolysis rate) [Guagliardi 2002]; 80 °C (30 min, prior heating of the protease solution stimulats the hydrolysis rate) [Guagliardi 2002]
Names used in Saccharolobus solfataricus: peptidase C61.001 [Guagliardi 2002]

Protein in Saccharolobus solfataricus P2: studied in [Guagliardi 2002]
Substrates and products in Saccharolobus solfataricus P2: Bacillus stearothermophilus alcohol dehydrogenase + H2O -> ? [Guagliardi 2002]; L-Glu-7-amido-4-methylcoumarin + H2O -> L-Glu + 7-amino-4-methylcoumarin [Guagliardi 2002]; N-succinyl-Ala-Ala-Phe-7-amido-4-methylcoumarin + H2O -> N-succinyl-Ala-Ala-Phe + 7-amino-4-methylcoumarin (12% of the hydrolysis rate compared to L-Glu-7-amido-4-methylcoumarin) [Guagliardi 2002]; N-succinyl-Ala-Phe-Lys-7-amido-4-methylcoumarin + H2O -> N-succinyl-Ala-Phe-Lys + 7-amino-4-methylcoumarin (11% of the hydrolysis rate compared to L-Glu-7-amido-4-methylcoumarin) [Guagliardi 2002]; N-succinyl-Leu-Leu-Val-Tyr-7-amido-4-methylcoumarin + H2O -> N-succinyl-Leu-Leu-Val-Tyr + 7-amino-4-methylcoumarin (12% of the hydrolysis rate compared to L-Glu-7-amido-4-methylcoumarin) [Guagliardi 2002]

References:
[Guagliardi 2002] Guagliardi, A.; Cerchia, L.; Rossi, M. An intracellular protease of the crenarchaeon Sulfolobus solfataricus, which has sequence similarity to eukaryotic peptidases of the CD clan (2002), Biochem. J., 368, 357-363.